# Stomach
Organism: Homo sapiens
Source: UniProt tissue, tissue

Members (337):
1. A4GNT, ABCA12, ABCB10, ABCC5, ACOT11, ACTR3C, ADAM28, ADAMTS8, ADAP2, ADCY10, ADH6, ADH7, ADI1, ADM2, AGR2, AGR3, AHRR, AKR1A1, ALDH1A3, ALDH3A1, ALKAL1, ANGPTL1, ANGPTL2, APLNR, APOL5, AQP10, AQP4, ARAP1, ARHGAP8, ASPN, ATF7IP, ATP2B2, ATP2B4, ATP5F1C, B3GALNT1, B3GALT5, B3GNT3, B3GNT6, B4GALNT2, B4GALNT3, BACE2, BCAS3, BCO2, BEX1, BHLHE40, BIVM, C1GALT1C1, CAPN8, CAPN9, CASZ1
2. CAV1, CAVIN3, CCDC134, CCDC152, CCKBR, CCL13, CCL19, CCL28, CENPW, CHIA, CHPF, CHSY1, CIDEC, CLDN23, CLEC17A, CLEC7A, CNIH1, COL21A1, COLEC10, COMMD5, COQ8A, CPNE5, CRLF1, CRTC2, CRTC3, CTAGE3P, CTAGE4, CTSE, CXCL13, CXCL17, CYGB, CYP2A13, CYP2S1, CYP4F8, DDX60, DEFB103B, DHRS3, DHRS7, DMBT1, DNAJC12, DNAJC30, DPP4, DSTYK, DUSP23, DYM, EAF2, EEF1G, ELF3, ELMOD2, EMILIN1
3. ENPP7, EPPK1, ERBIN, ERO1A, ERO1B, EXO1, FAM110A, FAM110B, FAM110C, FDCSP, FERMT3, FLCN, FLG, FLG2, FLNB, FOLH1, FOXF2, FOXQ1, FUT3, FUT9, FZD9, GABBR1, GADD45GIP1, GAL3ST2, GALNT10, GALNT12, GALNT14, GALNT15, GALNT6, GALNT7, GAS2L2, GCNT3, GCNT4, GFRA3, GGT1, GHRL, GIN1, GKN1, GLYATL1, GOLM1, GPBAR1, GPHB5, GPR15LG, GPR39, GPRC5A, GPRC5B, GPRC5C, GRPR, GUCA2B, HACD1
4. HMBOX1, HR, HSCB, HSPB1, HTR3C, IGFL2, IL17B, IL1RL1, IL22RA2, IL36G, INMT, INTS14, IRAG2, ISLR, ITGA11, ITGB4, KCNJ13, KCNK1, KDSR, KISS1R, KRTDAP, LAMP3, LCN2, LETMD1, LGR4, LMBR1L, LMOD1, LZTFL1, MAL2, MAP1S, MARCHF5, MBD2, MCF2, MFF, MLNR, MOGAT1, MOGAT2, MOGAT3, MSMB, MUC13, MUC4, MUCL3, MYO15B, MYO5C, NCOA7, NEMF, NFATC2, NIPAL4, NMES1, NPC1L1
5. NPSR1, NR3C1, NRG1, NUPR1, OASL, ODF2L, OLA1, OLFM4, OSBPL11, OSBPL3, OSBPL7, P2RY13, P2RY14, PARVG, PDCD2L, PDIA3, PDZK1, PELI3, PGLYRP2, PGLYRP3, PGLYRP4, PLA2G10, PLS1, PMS2P1, PMS2P2, PNPO, POFUT2, POSTN, PPIAL4A, PPP6C, PROKR1, PROM2, PRSS33, PSMG2, PTGDR2, PTPRH, PTPRK, PTPRN2, PTPRR, PTPRU, PUM1, RABAC1, RAP2C, RASSF6, RDH12, REG4, RHOBTB1, RHOU, RHPN2, RILP
6. RNF135, RPH3AL, RPRD1B, RSPO1, RTP3, RWDD3, SAP30L, SAPCD2, SCAMP5, SCART1, SDR16C5, SELENON, SFTA2, SGMS1, SGMS2, SIGLEC12, SIGLEC9, SLAMF7, SLC15A4, SLC18A1, SLC18A2, SLC22A1, SLC24A4, SLC27A4, SLC30A6, SLC38A1, SLC38A5, SLC39A4, SLC46A1, SLC4A2, SLC4A4, SLC4A5, SLC6A14, SLC6A19, SLC9A8, SLURP2, SMAP1, SMIM11, SOX17, SPIN2B, SPTBN5, SSTR1, SSTR4, STH, SULF1, SULF2, SUPT7L, SYMPK, SYNE1, SYNE2
7. SYTL1, TAAR1, TFF1, TFF2, THADA, TLR7, TMEM9, TMPRSS2, TMX3, TNFRSF10B, TNFRSF6B, TNFSF11, TNIP3, TOPORS, TOR3A, TPSAB1, TRARG1, TRERF1, TREX2, TRPV6, TSGA10, UBE2V1, ULK3, UNC45A, USH2A, VSIG2, WIPF2, YES1, YY1AP1, ZACN, ZFHX4, ZFPM1, ZMYND19, ZNF436, ZNF653, ZNF71, ZXDC